Pathway: coenzyme F0 biosynthesis
Organism: Synechococcus elongatus (strain ATCC 33912 / PCC 7942 / FACHB-805) (Anacystis nidulans R2)

Class: Cofactor biosynthesis

Member: 7,8-didemethyl-8-hydroxy-5-deazariboflavin synthase, gene cofG (Synpcc7942_0892), UniProt Q31PU7, EC 4.3.1.32
  5-amino-5-(4-hydroxybenzyl)-6-(D-ribitylimino)-5,6-dihydrouracil + S-adenosyl-L-methionine = 7,8-didemethyl-8-hydroxy-5-deazariboflavin + 5'-deoxyadenosine + L-methionine + NH4(+) + H(+) [RHEA:55204]
  Cofactors: [4Fe-4S] cluster
  Evidence for the pathway: by sequence model
Member: 5-amino-6-(D-ribitylamino)uracil--L-tyrosine 4-hydroxyphenyl transferase, gene cofH (Synpcc7942_0686), UniProt Q31QF1, EC 2.5.1.147
  5-amino-6-(D-ribitylamino)uracil + L-tyrosine + S-adenosyl-L-methionine = 5-amino-5-(4-hydroxybenzyl)-6-(D-ribitylimino)-5,6-dihydrouracil + 2-iminoacetate + 5'-deoxyadenosine + L-methionine + H(+) [RHEA:55200]
  Cofactors: [4Fe-4S] cluster
  Function: Catalyzes the radical-mediated synthesis of 5-amino-5-(4-hydroxybenzyl)-6-(D-ribitylimino)-5,6-dihydrouracil from 5-amino-6-(D-ribitylamino)uracil and L-tyrosine.
  Evidence for the pathway: by sequence model
